# PdxQ regulon

Organism: Desulfuromonas acetoxidans DSM 684
Source: RegPrecise 3
Regulator type: Transcription factor
Size: 3 genes in 1 operons
Method: comparative genomics reconstruction; positions are relative to the first gene's start codon

Regulated operons:
- pdxO-PF01810-PF00583. Site: TTGTCC-(18)-CTGGCA-(10)-TGATAA at -123 (score 8.3). Genes: pdxO (Dace_1192): Pyridoxamine 5'-phosphate oxidase-related, FMN-binding; PF01810 (Dace_1193): transporter, LysE family; PF00583 (Dace_1194): GCN5-related N-acetyltransferase.

Biological process: Pyridoxine/pyridoxal homeostasis
Effector: Pyridoxal-5-phosphate
Regulator family: GntR/MocR
Regulator locus tag: Dace_1191
Regulog: PdxQ - Desulfuromonadales
